Schematic diagram of icariin regulation upon PA-induced insulin resistance
Icariin Ameliorates Palmitate-Induced Insulin Resistance Through Reducing Thioredoxin-Interacting Protein (TXNIP) and Suppressing ER Stress in C2C12 Myotubes. Mingxin Li, et al. Front Pharmacol. 2018;9:1180. PMC6232724, F9

Schematic diagram of icariin regulation upon PA-induced insulin resistance. Proteasome functions as a key role in PA-induced insulin resistance in C2C12 myotubes. Dysfunction of proteasome facilitates ER stress and promotes an increase of TXNIP protein levels. Excessive TXNIP contributes to inflammatory response and hyperactivation of STAT3 leading to insulin resistance. In addition, ER stress induces insulin resistance through inflammation and JNK/IRS-1 pathway. The precise mechanism that regulates proteasome remains unclear; however, the improvement of proteasome activity by icariin administration results in degradation of TXNIP protein and attenuation of ER stress, both of which contribute to improvement of insulin resistance.

Candidate Homo sapiens genes, from OCR of the figure and alias matching: TXNIP, IRS1, STAT3
Candidate Mus musculus genes, from OCR of the figure and alias matching: Txnip, Stat3, tip
